Organism: Caulobacter sp. (strain K31)

Member: 7-cyano-7-deazaguanine synthase, gene queC (Caul_1081), UniProt B0SX50, EC 6.3.4.20
  7-carboxy-7-carbaguanine + NH4(+) + 2 ATP => 7-cyano-7-carbaguanine + 2 AMP + 2 diphosphate + 2 H(+) [RHEA:27982]
  7-carboxy-7-carbaguanine + ATP + H(+) => 7-carboxyadenylyl-7-carbaguanine + diphosphate [RHEA:85175]
  7-carboxyadenylyl-7-carbaguanine + NH4(+) => 7-amido-7-carbaguanine + AMP + 2 H(+) [RHEA:85179]
  7-amido-7-carbaguanine + ATP => 7-iminomethyladenylyl-7-carbaguanine + diphosphate [RHEA:85183]
  7-iminomethyladenylyl-7-carbaguanine => 7-cyano-7-carbaguanine + AMP + H(+) [RHEA:85187]
  Cofactors: Zn(2+)
  Evidence for the pathway: by sequence model

Pathway: 7-cyano-7-deazaguanine biosynthesis (purine metabolism) in Caulobacter sp. (strain K31).
